Pathway figure: Genetic analysis of chlorophyll synthesis and degradation regulated by BALANCE of CHLOROPHYLL METABOLISM
Paper: Genetic analysis of chlorophyll synthesis and degradation regulated by BALANCE of CHLOROPHYLL METABOLISM. Hiroshi Yamatani, et al. Plant Physiol. 2022 May;189(1):419-432. PMC9070834, F5

Caption: Schematic depiction of the GLK-BCM pathway that regulates Chl and LHCP levels in response to environmental factors in Arabidopsis. BCM is required for full activation of GUN4/5 (Chl synthesis) and destabilization of the SGR protein (repression of Chl degradation; ). GLKs control the amount of LHCP (LHCI/LHCII) via direct transcriptional regulation of (i) LHCP apoprotein genes and (ii) BCM genes, regulating levels of Chl and stabilizing LHCP. During dark-induced leaf senescence, the reduction in BCM expression caused by the rapid decrease in GLK expression in response to dark treatment is also thought to play a role in the onset of leaf yellowing. Meanwhile, expression of BCM2 is upregulated during the late stage of leaf senescence, thereby fine-tuning the Chl content.
